Automatic matches of the figure's words to Homo sapiens gene names (unchecked): JAK2, CCR2, CCL2, SMO, GLI1, CCL7, SMAD2, SMAD5, CCL8, CCL16, GSK3B, APC, CTNNB1

Caption: Schematic representation of signaling pathways in the liver of CCR2 and its ligands. (A) CCL2 binds to CCR2 and activates JAK2, triggering several downstream pathways, such as STAT5 and p38MAPK, which enhance vascular permeability, promote cell migration and invasion, favor cytokine production; CCL2 binds to CCR2 and activates the Hh signaling pathway, and increases the expression of Smo and Gli-1, which induce cell invasion and EMT; CCL2 binds to CCR2 and activates the PI3K/Akt/mTORC1 pathway, promoting cell survival and inhibiting autophagosome formation and cell apoptosis. (B) CCL7 binds to CCR2 and activates the TGF-β/Smad signaling pathway, which promotes cell invasion and EMT; (C) CCL8 binds to CCR2 and activates the Ras/Raf/MEK/ERK pathway, enhancing cell growth and differentiation and promoting angiogenesis. (D) CCL16 binds to CCR2 and activates PI3K/AKT/GSK3β signaling, which results in GSK3β proteasomal degradation and enhances β-catenin stability. AKT, protein kinase B; APC, adenomatous polyposis coli; CK1, casein kinase 1; EMT, epithelial-mesenchymal transition; ERK, extracellular signal-regulated kinase; Hh, hedgehog; Gli, glioblastoma; GSK3β, glycogen synthase kinase-3 beta; JAK2, Janus kinase 2; MAPK, mitogen-activated protein kinase; mTOR, mammalian target of rapamycin; MEK, mitogenic effector kinase; PI3K, phosphatidylinositol 3-kinase; Smo, smoothened; STAT, signal transducer and activator of transcription protein. (Figure created with BioRender.com).
Paper: Functional Roles of Chemokine Receptor CCR2 and Its Ligands in Liver Disease. Shaoping She, et al. Front Immunol. 2022;13:812431. PMC8913720, F1
Pathway figure: Functional Roles of Chemokine Receptor CCR2 and Its Ligands in Liver Disease
